Immunosuppressive Signaling Pathways as Targeted Cancer Therapies
Immunosuppressive Signaling Pathways as Targeted Cancer Therapies. Botle Precious Setlai, et al. Biomedicines. 2022 Mar;10(3):682. PMC8945019, F5

An overview of the SHH signaling pathway events in cancer. Efforts to block aberrant SHH signaling pathways induced by cancer cells which lead to downstream activation of SMO and cancer progression, have not been successful thus far. The mechanism of action by targeted inhibitory drugs such as vismodegib is through blocking the pathway at SMO. Multiple proteins associated with the SHH pathway and interrelated pathways (e.g., MAPK) could be targeted or used in a combinatorial therapeutic approach to decipher drug resistance to SMO inhibitors. -Inhibition.

Automatic matches of the figure's words to Homo sapiens gene names (unchecked): SHH, PTCH1, GLI1, SUFU, SMO, GLI2, GLI3
